17-phenyl-ω-trinor-PGE2
Type: synthetic organic

Targets:
1. EP1 receptor [PTGER1] (agonist, full agonist; pKi 8.1; human; PMID 11999132)
2. EP1 receptor [Ptger1] (agonist, full agonist; pKi 7.6; rat; PMID 9537820)
3. EP1 receptor [Ptger1] (agonist, full agonist; pKi 7.9; mouse; PMID 9313928)
4. EP2 receptor [Ptger2] (agonist, full agonist; pKi 6.1; rat; PMID 9537820)
5. EP3 receptor [Ptger3] (agonist, full agonist; pKi 8.4; rat; EP3α isoform; PMID 9537820)
6. EP3 receptor [Ptger3] (agonist, full agonist; pKi 8.4; mouse; PMID 9313928)
7. EP4 receptor [PTGER4] (agonist; human; PMID 27664754)